ZNRF1 (Homo sapiens): relations recorded in Comparative Toxicogenomics Database
This database curates links between chemicals and genes. Its gene-to-gene pairs are inferred by rule, often only because both genes are linked to the same chemical, so the cited papers may not show a direct effect.

ZNRF1 has its expression controlled by INS [PMID 28628672].
ZNRF1 is affected by 2,2',4,4'-Tetrabromodiphenyl ether [PMID 19095052]; 3-isobutyl-1-methyl-7H-xanthine [PMID 28628672]; 4,4'-sulfonyldiphenol [PMID 28628672]; Lactic Acid [PMID 30851411]; aflatoxin B1 [PMID 21641981]; all-trans-retinoic acid [PMID 16604517, 23724009, 33167477]; benzo[a]pyrene [PMID 26238291, 27901495]; bisphenol A [PMID 20170705, 28628672]; bisphenol F [PMID 28628672]; cobalt dichloride [PMID 19320972]; copper(II) sulfate [PMID 19549813]; cyclosporin A [PMID 25562108]; dexamethasone [PMID 28628672]; indometacin [PMID 28628672]; irinotecan [PMID 18927307]; menadione [PMID 20044591]; methylmercury chloride [PMID 28001369]; protein kinase inhibitor [PMID 28003376]; valproic acid [PMID 25979313, 29154799]; vorinostat [PMID 27188386].